N6-(L-1,3-dicarboxypropyl)-L-lysine:NAD+ oxidoreductase (L-lysine-forming)
KEGG reaction R00715

[Equation]
N6-(L-1,3-Dicarboxypropyl)-L-lysine + NAD+ + H2O <=> L-Lysine + 2-Oxoglutarate + NADH + H+

[Compounds]
* H2O (C00001, H2O)
* NAD+ (C00003, C21H28N7O14P2)
* NADH (C00004, C21H29N7O14P2)
* 2-Oxoglutarate (C00026, C5H6O5)
* L-Lysine (C00047, C6H14N2O2)
* H+ (C00080, H)
* N6-(L-1,3-Dicarboxypropyl)-L-lysine (C00449, C11H20N2O6)

[Substrate-product pairs]
* NAD+ / NADH (RC00001)
* L-Lysine / N6-(L-1,3-Dicarboxypropyl)-L-lysine (RC00217)
* 2-Oxoglutarate / N6-(L-1,3-Dicarboxypropyl)-L-lysine (RC01532)

[Pathways]
* Lysine biosynthesis (map00300)
* Lysine degradation (map00310)
* Metabolic pathways (map01100)
* Biosynthesis of secondary metabolites (map01110)
* Biosynthesis of amino acids (map01230)

[Modules]
* Lysine biosynthesis, AAA pathway, 2-oxoglutarate => 2-aminoadipate => lysine (M00030)

[Enzymes]
* saccharopine dehydrogenase (NAD+, L-lysine-forming) (EC 1.5.1.7)

[Orthologs]
* saccharopine dehydrogenase (NAD+, L-lysine forming) (LYS1, K00290): budding yeast LYS1

[Cross-references]
* RHEA: 12443
